Simplified cholesterol metabolic pathway
Cholesteryl ester levels are elevated in the caudate and putamen of Huntington’s disease patients. Gabrielle R. Phillips, et al. Sci Rep. 2020;10:20314. PMC7680097, F1

Simplified cholesterol metabolic pathway. Cholesterol can be synthesised via either the Kandutsch–Russell Pathway (on left) or the Bloch Pathway (on right). Symbols next to each metabolite indicate whether it has been identified as either increased (up arrow), decreased (down arrow) or unchanged (dash) in the putamen (blue) and caudate (red) human post-mortem tissue (Kreilaus et al. 2016). ACAT 1 acyl-coenzyme cholesterol acyltransferase, CE cholesteryl ester.

Text mining of the figure suggests these Homo sapiens genes: SOAT1, ACAT1
